benzylamine + pyruvate = benzaldehyde + L-alanine
Rhea reaction RHEA:64272

Participants:
- benzylamine [benzylaminium]: CHEBI:225238; formula C7H10N, charge 1; SMILES [NH3+]Cc1ccccc1
- pyruvate: CHEBI:15361; formula C3H3O3, charge -1; SMILES CC(=O)C(=O)[O-]
- benzaldehyde: CHEBI:17169; formula C7H6O, charge 0; SMILES O=Cc1ccccc1
- L-alanine [L-alanine zwitterion]: CHEBI:57972; formula C3H7NO2, charge 0; SMILES C[C@H]([NH3+])C(=O)[O-]
Reaction SMILES (left to right): [NH3+]CC1=CC=CC=C1.CC(=O)C(=O)[O-]>>[H]C(=O)C1=CC=CC=C1.C[C@H]([NH3+])C(=O)[O-]
Status: approved, chemically balanced.

Enzymes curated in Swiss-Prot (1 proteins, 1 organisms):
- Caulobacter vibrioides (strain ATCC 19089 / CIP 103742 / CB 15) (Caulobacter crescentus): aptA, Omega-aminotransferase (Q9A3Q9; experimental; PMID:18239415)

Literature: PMID:18239415
